Causal activity model. Organism: Mus musculus.

1. activity of Ankrd11 [mutant phenotype: PMID 38616269]
   is causally upstream of or within step 2 (olfactory bulb development) [mutant phenotype: PMID 38616269]
2. olfactory bulb development
   occurs in: embryonic stem cell [PMID 38616269]
3. activity of Ankrd11 [mutant phenotype: PMID 38616269]
   is causally upstream of or within step 4 (neuroblast migration) [mutant phenotype: PMID 38616269]
4. neuroblast migration
   occurs in: rostral migratory stream [PMID 38616269]
5. activity of Ankrd11 [mutant phenotype: PMID 38616269]
   is causally upstream of or within step 6 (cell population proliferation) [mutant phenotype: PMID 38616269]
6. cell population proliferation
   occurs in: rostral migratory stream [PMID 38616269]
7. activity of Ankrd11 [mutant phenotype: PMID 38616269]
   is causally upstream of or within step 8 (neuron differentiation) [mutant phenotype: PMID 38616269]
8. neuron differentiation
   occurs in: rostral migratory stream [PMID 38616269]
9. activity of Ankrd11 [mutant phenotype: PMID 38616269]
   is causally upstream of or within step 10 (cell migration) [mutant phenotype: PMID 38616269]
10. cell migration
   occurs in: neural stem cell [PMID 38616269]
11. activity of Ankrd11 [mutant phenotype: PMID 38616269]
   is causally upstream of or within step 12 (cell population proliferation) [mutant phenotype: PMID 38616269]
12. cell population proliferation
   occurs in: neural stem cell [PMID 38616269]
13. activity of Ankrd11 [mutant phenotype: PMID 38616269]
   is causally upstream of or within step 14 (neurogenesis) [mutant phenotype: PMID 38616269]
14. neurogenesis
   occurs in: neural stem cell [PMID 38616269]
15. activity of Ankrd11 [mutant phenotype: PMID 38616269]
   is causally upstream of or within step 16 (olfactory bulb development) [mutant phenotype: PMID 38616269]
16. olfactory bulb development
   occurs in: neural stem cell [PMID 38616269]

Gene products: Ankrd11

Model: Ankrd11 mouse PMID:38616269